# Eukaryotic translation initiation factor 2 alpha kinases
Organism: Homo sapiens
Source: HGNC, mainclass

Members (4):
1. EIF2AK1, EIF2AK2, EIF2AK3, EIF2AK4